adenylosuccinate lyase (Adenylosuccinate lyase, purB, UniProt P0AB89)

Organism: Escherichia coli K-12
EC: 4.3.2.2
Copies in the complex: 4

Function:
Involved in N6-(1,2-dicarboxyethyl)AMP AMP-lyase (fumarate-forming) activity. N(6)-(1,2-dicarboxyethyl)AMP = fumarate + AMP.

Reactions catalysed:
SAICAR => AICAR + Fumaric acid
N(6)-(1,2-dicarboxyethyl)AMP => Fumaric acid + Adenosine monophosphate